two-component system, NarL family, invasion response regulator UvrY
KEGG ortholog K07689
Symbol: uvrY, gacA, varA

## Pathways
- Two-component system (map02020)
- Biofilm formation - Pseudomonas aeruginosa (map02025)
- Biofilm formation - Escherichia coli (map02026)
- Biofilm formation - Vibrio cholerae (map05111)

## Functional classification
- KEGG Orthology (KO) > Brite Hierarchies > Protein families: signaling and cellular processes > Two-component system
- Two-component system > NarL family > BarA-UvrY (central carbon metabolism)

## Genes in model organisms
- Escherichia coli K-12 MG1655: uvrY
- Pseudomonas aeruginosa PAO1: gacA

## Cross-references
- COG: COG2197
- GO: 0000156

## References
- Mondragon V et al. pH-dependent activation of the BarA-UvrY two-component system in Escherichia coli. J Bacteriol 188:8303-6 (2006) doi:10.1128/JB.01052-06
